Candidate Homo sapiens genes, from OCR of the figure and alias matching: RHOD, VASP, PTEN, FYN, SHE, BAD, VWF, NPAT, CHAD, DMP1, CD36, DSP

Caption: Significantly altered KEGG pathways in LAPST vs. CPG group comparison. (A) Focal adhesion signaling pathway’s DEG expression patterns. (B) ECM–receptor interactions; DEG expression patterns. Red highlighted genes indicate patterns of upregulated expression
Paper: Novel Synergistic Probiotic Intervention: Transcriptomic and Metabolomic Analysis Reveals Ameliorative Effects on Immunity, Gut Barrier, and Metabolism of Mice during Salmonella typhimurium Infection. Muhammad Junaid, et al. Genes (Basel). 2024 Apr;15(4). PMC11050207, F5
Pathway figure: Significantly altered KEGG pathways in LAPST vs
